Isoquinoline alkaloid biosynthesis in Arabidopsis thaliana
Subsystem of Published model iRS1597, a genome-scale metabolic model of Arabidopsis thaliana. It holds 1 reaction and 1 gene.
The model file names no subsystems; reactions are grouped by the subsystem or pathway that their identifiers have in BiGG, VMH, KEGG or MetaCyc, so a group may be only a fragment of its pathway.

- NADH + Oxygen + H+ + Tyramine <-> H2O + NAD+ + Dopamine in the cytoplasm. Monophenol,L-dopa:oxygen oxidoreductase, encoded by YUC3.